Regulon: FruR2 regulon
Organism: Ralstonia pickettii 12J
Source: RegPrecise 3
Regulator type: Transcription factor
Regulation mode: repressor
Size: 4 genes in 2 operons
Method: comparative genomics reconstruction; positions are relative to the first gene's start codon
Biological process: Fructose utilization
Effector: Fructose-1-phosphate
Regulator family: LacI
Regulator locus tag: Rpic_3107
Regulog: FruR2 - Ralstonia

Regulated operons:
Operon fruR2
  Sites: AATTGAAATCGATTACAGTT at -153 (score 6.6); CTTTGGAAACGATTTCAGCA at -19 (score 5)
  fruR2 (Rpic_3107): Transcriptional regulator for fructose utilization, LacI family
Operon fruB-fruK-fruA
  Sites: TGCTGAAATCGTTTCCAAAG at -218 (score 5); AACTGTAATCGATTTCAATT at -84 (score 6.6)
  fruB (Rpic_3108): PTS system, fructose-specific IIA component (EC 2.7.1.69) / Phosphotransferase system, phosphocarrier protein HPr / Phosphoenolpyruvate-protein phosphotransferase of PTS system (EC 2.7.3.9)
  fruK (Rpic_3109): 1-phosphofructokinase (EC 2.7.1.56)
  fruA (Rpic_3110): PTS system, fructose-specific IIB component (EC 2.7.1.69) / PTS system, fructose-specific IIC component (EC 2.7.1.69)
